RHEA:55704: sulfide-dependent adenosine diphosphate thiazole synthase

Enzyme classification: EC 2.4.2.59, sulfide-dependent adenosine diphosphate thiazole synthase
Equation: hydrogen sulfide + glycine + NAD(+) = ADP-5-ethyl-4-methylthiazole-2-carboxylate + nicotinamide + 3 H2O + H(+)
Left side:
- hydrogen sulfide [hydrosulfide]: CHEBI:29919; formula HS, charge -1; SMILES [SH-]
- glycine [glycine zwitterion]: CHEBI:57305; formula C2H5NO2, charge 0; SMILES [NH3+]CC(=O)[O-]
- NAD(+) [NAD(1−)]: CHEBI:57540; formula C21H26N7O14P2, charge -1; SMILES NC(=O)c1ccc[n+]([C@@H]2O[C@H](COP(=O)([O-])OP(=O)([O-])OC[C@H]3O[C@@H](n4cnc5c(N)ncnc54)[C@H](O)[C@@H]3O)[C@@H](O)[C@H]2O)c1
Right side:
- ADP-5-ethyl-4-methylthiazole-2-carboxylate [ADP-5-ethyl-4-methylthiazole-2-carboxylate(3−)]: CHEBI:139151; formula C17H19N6O12P2S, charge -3; SMILES Cc1nc(C(=O)[O-])sc1CCOP(=O)([O-])OP(=O)([O-])OC[C@H]1O[C@@H](n2cnc3c(N)ncnc32)[C@H](O)[C@@H]1O
- nicotinamide: CHEBI:17154; formula C6H6N2O, charge 0; SMILES NC(=O)c1cccnc1
- H(+) [hydron]: CHEBI:15378; formula H, charge 1; SMILES [H+]
- 3 x H2O [water]: CHEBI:15377; formula H2O, charge 0; SMILES O
Reaction SMILES (left to right): [H][S-].[NH3+]CC(=O)[O-].NC(=O)C1=CC=C[N+]([C@@H]2O[C@H](COP(=O)([O-])OP(=O)([O-])OC[C@H]3O[C@@H](N4C=NC5=C4N=CN=C5N)[C@H](O)[C@@H]3O)[C@@H](O)[C@H]2O)=C1>>CC1=C(CCOP(=O)([O-])OP(=O)([O-])OC[C@H]2O[C@@H](N3C=NC4=C(N)N=CN=C43)[C@H](O)[C@@H]2O)SC(C(=O)[O-])=N1.NC(=O)C1=CC=CN=C1.[H]O[H].[H]O[H].[H]O[H].[H+]
Status: approved, chemically balanced.
Cross-references: MetaCyc RXN-19351; KEGG R12026

Enzymes curated in Swiss-Prot (39 proteins, 39 organisms):
- Methanocaldococcus jannaschii (strain ATCC 43067 / DSM 2661 / JAL-1 / JCM 10045 / NBRC 100440) (Methanococcus jannaschii): thi4, Thiamine thiazole synthase (Q58018; experimental; PMID:26919468, PMID:26928142)
- Methanotorris igneus (strain DSM 5666 / JCM 11834 / Kol 5): thi4, Thiamine thiazole synthase (F6BCS4; experimental; PMID:26919468)
- Archaeoglobus fulgidus (strain ATCC 49558 / DSM 4304 / JCM 9628 / NBRC 100126 / VC-16): thi4, Thiamine thiazole synthase (O29556; by sequence model)
- Desulfosudis oleivorans (strain DSM 6200 / JCM 39069 / Hxd3) (Desulfococcus oleovorans): thi4, Thiamine thiazole synthase (A8ZVP3; by sequence model)
- Fervidobacterium nodosum (strain ATCC 35602 / DSM 5306 / Rt17-B1): thi4, Thiamine thiazole synthase (A7HMY3; by sequence model)
- Metallosphaera sedula (strain ATCC 51363 / DSM 5348 / JCM 9185 / NBRC 15509 / TH2): thi4, Thiamine thiazole synthase (A4YIV7; by sequence model)
- Methanococcoides burtonii (strain DSM 6242 / NBRC 107633 / OCM 468 / ACE-M): thi4, Thiamine thiazole synthase (Q12U93; by sequence model)
- Methanococcus aeolicus (strain ATCC BAA-1280 / DSM 17508 / OCM 812 / Nankai-3): thi4, Thiamine thiazole synthase (A6UV59; by sequence model)
- Methanococcus maripaludis (strain C5 / ATCC BAA-1333): thi4, Thiamine thiazole synthase (A4FWG7; by sequence model)
- Methanococcus maripaludis (strain C6 / ATCC BAA-1332): thi4, Thiamine thiazole synthase (A9A9W1; by sequence model)
- Methanococcus maripaludis (strain C7 / ATCC BAA-1331): thi4, Thiamine thiazole synthase (A6VGT9; by sequence model)
- Methanococcus maripaludis (strain DSM 14266 / JCM 13030 / NBRC 101832 / S2 / LL): thi4, Thiamine thiazole synthase (Q6LXJ8; by sequence model)
- Methanococcus vannielii (strain ATCC 35089 / DSM 1224 / JCM 13029 / OCM 148 / SB): thi4, Thiamine thiazole synthase (A6UPZ7; by sequence model)
- Methanoculleus marisnigri (strain ATCC 35101 / DSM 1498 / JR1): thi4, Thiamine thiazole synthase (A3CXS4; by sequence model)
- Methanosarcina acetivorans (strain ATCC 35395 / DSM 2834 / JCM 12185 / C2A): thi4, Thiamine thiazole synthase (Q8TM19; by sequence model)
- Methanosarcina barkeri (strain Fusaro / DSM 804): thi4, Thiamine thiazole synthase (Q46AR1; by sequence model)
- Methanosarcina mazei (strain ATCC BAA-159 / DSM 3647 / Goe1 / Go1 / JCM 11833 / OCM 88) (Methanosarcina frisia): thi4, Thiamine thiazole synthase (Q8Q0B5; by sequence model)
- Methanothermobacter thermautotrophicus (strain ATCC 29096 / DSM 1053 / JCM 10044 / NBRC 100330 / Delta H) (Methanobacterium thermoautotrophicum): thi4, Thiamine thiazole synthase (O27657; by sequence model)
- Methanothrix thermoacetophila (strain DSM 6194 / JCM 14653 / NBRC 101360 / PT) (Methanosaeta thermophila): thi4, Thiamine thiazole synthase (A0B880; by sequence model)
- Pyrobaculum aerophilum (strain ATCC 51768 / DSM 7523 / JCM 9630 / CIP 104966 / NBRC 100827 / IM2): thi4, Thiamine thiazole synthase (Q8ZZM5; by sequence model)
- Pyrobaculum arsenaticum (strain DSM 13514 / JCM 11321 / PZ6): thi4, Thiamine thiazole synthase (A4WKY7; by sequence model)
- Pyrobaculum calidifontis (strain DSM 21063 / JCM 11548 / VA1): thi4, Thiamine thiazole synthase (A3MWF6; by sequence model)
- Pyrobaculum islandicum (strain DSM 4184 / JCM 9189 / GEO3): thi4, Thiamine thiazole synthase (A1RW13; by sequence model)
- Pyrobaculum neutrophilum (strain DSM 2338 / JCM 9278 / NBRC 100436 / V24Sta) (Thermoproteus neutrophilus): thi4, Thiamine thiazole synthase (B1YDX0; by sequence model)
- Pyrococcus abyssi (strain GE5 / Orsay): thi4, Thiamine thiazole synthase (Q9V0J8; by sequence model)
- Pyrococcus furiosus (strain ATCC 43587 / DSM 3638 / JCM 8422 / Vc1): thi4, Thiamine thiazole synthase (Q8U0Q5; by sequence model)
- Pyrococcus horikoshii (strain ATCC 700860 / DSM 12428 / JCM 9974 / NBRC 100139 / OT-3): thi4, Thiamine thiazole synthase (O59082; by sequence model)
- Saccharolobus islandicus (strain L.S.2.15 / Lassen #1) (Sulfolobus islandicus): thi4, Thiamine thiazole synthase (C3MQY1; by sequence model)
- Saccharolobus islandicus (strain M.14.25 / Kamchatka #1) (Sulfolobus islandicus): thi4, Thiamine thiazole synthase (C3MWW9; by sequence model)
- Saccharolobus islandicus (strain M.16.27) (Sulfolobus islandicus): thi4, Thiamine thiazole synthase (C3N6N6; by sequence model)
- Saccharolobus islandicus (strain M.16.4 / Kamchatka #3) (Sulfolobus islandicus): thi4, Thiamine thiazole synthase (C4KIA7; by sequence model)
- Saccharolobus islandicus (strain Y.G.57.14 / Yellowstone #1) (Sulfolobus islandicus): thi4, Thiamine thiazole synthase (C3N749; by sequence model)
- Saccharolobus islandicus (strain Y.N.15.51 / Yellowstone #2) (Sulfolobus islandicus): thi4, Thiamine thiazole synthase (C3NGI6; by sequence model)
- Saccharolobus solfataricus (strain ATCC 35092 / DSM 1617 / JCM 11322 / P2) (Sulfolobus solfataricus): thi4, Thiamine thiazole synthase (Q97ZY5; by sequence model)
- Solidesulfovibrio magneticus (strain ATCC 700980 / DSM 13731 / RS-1) (Desulfovibrio magneticus): thi4, Thiamine thiazole synthase (C4XIR5; by sequence model)
- Sulfolobus acidocaldarius (strain ATCC 33909 / DSM 639 / JCM 8929 / NBRC 15157 / NCIMB 11770): thi4, Thiamine thiazole synthase (Q4JAF8; by sequence model)
- Sulfurisphaera tokodaii (strain DSM 16993 / JCM 10545 / NBRC 100140 / 7) (Sulfolobus tokodaii): thi4, Thiamine thiazole synthase (Q975R0; by sequence model)
- Thermococcus kodakarensis (strain ATCC BAA-918 / JCM 12380 / KOD1) (Pyrococcus kodakaraensis (strain KOD1)): thi4, Thiamine thiazole synthase (Q5JD25; by sequence model)
- Thermotoga maritima (strain ATCC 43589 / DSM 3109 / JCM 10099 / NBRC 100826 / MSB8): thi4, Thiamine thiazole synthase (Q9WZP4; by sequence model)

Literature: PMID:26919468, PMID:26928142
